Organism: Bos taurus
Source: PhosphoSitePlus kinase-substrate dataset
Notation: residue and position, then seven residues on each side, with modifiable residues in lower case

Substrates (2):
- PFKFB2 (6-phosphofructo-2-kinase/fructose-2,6-biphosphatase 2): S484 IRRPRNYsVGSRPLQ (in vitro, human kinase); S467 PVRMRRNsFTPLSSS (in vitro, human kinase)
- NOS3 (nitric oxide synthase 3): S617 SYKIRFNsVSCSDPL in Flavodoxin_1 (in vitro, human kinase); S1179 TSRIRtQsFsLQERH (in vivo and in vitro, human kinase)

Kinase: AKT1 (AKT serine/threonine kinase 1)
